yeast-GEM: Exchange reaction
Organism: Saccharomyces cerevisiae S288C
273 reactions.

Boundary reactions, extracellular, leaves the system: (1->3)-beta-D-glucan; (R)-carnitine; (R)-lactate; (R)-mevalonate; (R)-pantothenate; (R,R)-2,3-butanediol; (S)-3-methyl-2-oxopentanoate; (S)-lactate; (S)-malate; 1-(sn-glycero-3-phospho)-1D-myo-inositol; 1-acylglycerophosphocholine; 2'-deoxyadenosine; 2'-deoxyguanosine; 2'-deoxyinosine; 2'-deoxyuridine; 2-isopropylmalate; 2-methylbutanal; 2-methylbutanol; 2-methylbutyl acetate; 2-oxoglutarate; 2-phenylethanol; 3-methylbutanal; 4-aminobenzoate; 5-aminolevulinate; 5-formyltetrahydrofolic acid; 7,8-diaminononanoate; 8-amino-7-oxononanoate; 9H-xanthine; acetaldehyde; acetate; adenine; adenosine 3',5'-bismonophosphate; adenosine; allantoate; allantoin; trehalose; alpha-D-glucosamine 6-phosphate; biotin; carbon dioxide; choline; citrate; cytidine; cytosine; D-arabinose; D-fructose; D-galactose; D-galacturonate; D-glucitol; D-mannose; D-ribose; D-xylose; decanoate; deoxycytidine; dTTP; episterol; ergosterol; ethanol; ethanolamine; ethyl acetate; fecosterol; FMN; folate; formate; fumarate; gamma-aminobutyrate; glutathione disulfide; glutathione; glycerol; L-glycine; glycolaldehyde; glyoxylate; guanine; guanosine; hexadecanal; hypoxanthine; indol-3-ylacetaldehyde; inosine; isoamyl acetate; isoamylol; isobutanol; isobutyl acetate; isobutyraldehyde; L-alanine; L-arabinitol; L-arabinose; L-arginine; L-asparagine; L-aspartate; L-cysteine; L-glucitol; L-glutamate; L-glutamine; L-histidine; L-homoserine; L-isoleucine; L-leucine; L-lysine; L-methionine; L-phenylalanine; L-proline; L-serine; L-sorbose; L-threonine; L-tryptophan; L-tyrosine; L-valine; lanosterol; laurate; maltose; myo-inositol; N,N'-diformyldityrosine; nicotinate; NMN; octanoate; ornithine; oxaloacetate; palmitate; palmitoleate; pectin; phenethyl acetate; phenylacetaldehyde; putrescine; pyridoxine; pyruvate; riboflavin; S-adenosyl-L-methionine; S-methyl-L-methionine; sn-glycero-3-phosphocholine; spermidine; spermine; stearate; succinate; sucrose; sulphite; taurine; TDP; thiamine; TMP; thymidine; tryptophol; uracil; urea; uridine; xanthosine; xylitol; zymosterol; 14-demethyllanosterol; ergosta-5,7,22,24(28)-tetraen-3beta-ol; butyrate; hexanoate.

Boundary reactions, extracellular, leaves the system: oleate; myristate; raffinose; melibiose; cysteamine; methanol; Ala-Gly; 3-oxalomalate(3-); 6-O-alpha-D-glucopyranosyl-D-fructofuranose; 5-dehydro-D-gluconate; D-tagatose; turanose; D-glucose 6-phosphate; alpha-maltotriose; D-glucose 1-phosphate; methyl alpha-D-glucopyranoside; D-Glucosamine; glycerone; Ala-Gln; Ala-Leu; Gly-Gln; Ala-His; Gly-Asn; Ala-Glu; Gly-Met; Ala-Asp; Gly-Glu; Ala-Thr; Met-Ala; L-citrulline; 2-aminobutanoate; choline phosphate; glycerol 1-phosphate; 2-phospho-D-glyceric acid; GMP; 3-phospho-serine; O-phosphonatooxy-D-serine(2-); diphosphate; triphosphate; phosphoenolpyruvate; N(omega)-phospho-L-arginine; carbamoyl phosphate; O-phosphoethanolamine; cysteamine S-phosphate; guanosine 2'-monophosphate; glycerol 2-phosphate(2-); 3'-GMP; 2-phosphoglycolate; 6-phospho-D-gluconate; D-mannose 6-phosphate; 2',3'-cyclic GMP; O(4)-phospho-L-tyrosine; O-phospho-L-threonine; 3-phosphonato-D-glycerate(3-); adenosine 2'-phosphate; 3'-AMP; 2',3'-cyclic AMP; D-mannose 1-phosphate; AMP; N(alpha)-acetyl-L-methionine; L-Methionine S-oxide; 3-sulfino-L-alanine; N-acetyl-L-cysteine; L-cysteate; 2-hydroxyethane-1-sulfonate; acetoacetate; N-acetyl-L-glutamate; UMP; CMP; thymidine 5'-monophosphate; thymidine 3'-monophosphate; cytidine 2'-phosphate; uridine 2'-phosphate; 3'-UMP; 2',3'-cyclic CMP; 2',3'-cyclic UMP; ethyl hexanoate; ethyl octanoate; ethyl butanoate; hexyl acetate; ethyl decanoate; propanal; propanol; methional; methionol; (4-hydroxyphenyl)acetaldehyde; tyrosol; tyrosyl acetate; methionyl acetate; propyl acetate; ethyl propionate; hydrogen sulfide; taurocholic acid; ethyl (2S)-lactate; ethyl (2R)-lactate; diethyl succinate; monoethyl succinate; ethyl benzoate; ethyl pyruvate; benzyl acetate; ethyl isobutyrate; ethyl 2-methylbutyrate; heme a.

Boundary reactions, extracellular, both ways: ammonium; D-glucose; H+; iron(2+); oxygen; phosphate; potassium; sodium; sulphate; H2O; chloride; Cu2(+); Mn(2+); Zn(2+); Mg(2+); Ca(2+).

Boundary reactions, extracellular, closed by default: bicarbonate.

Boundary reactions, cytoplasm, leaves the system: biomass.

Boundary reactions, cytoplasm, closed by default: lipid backbone; lipid chain.